MNXR205144: reaction in the MetaNetX namespace

Reaction: S-adenosyl-L-homocysteine + Phosphatidylcholine = S-adenosyl-L-methionine + N-dimethylethanolamine
Not balanced or not checked.

The same reaction in each source database:
- VMH HMR_0657: S-Adenosyl-L-methionine + Dimethylethanolamine => S-Adenosyl-L-homocysteine + Phosphatidylcholine
